Pathway figure: Molecular pathophysiology of sickle cell disease
Paper: Pathophysiology of Sickle Cell Disease. Prithu Sundd, et al. Annu Rev Pathol. ;14:263-292. PMC7053558, F1

Caption: Molecular pathophysiology of sickle cell disease. (a) A single-nucleotide polymorphism in the β-globin gene leads to substitution of valine for glutamic acid at the sixth position in the β-globin chain. Following deoxygenation, the mutated hemoglobin (HbS) molecules polymerize to form bundles. The polymer bundles result in erythrocyte sickling (clockwise), which in turn results in (b) impaired rheology of the blood and aggregation of sickle erythrocytes with neutrophils, platelets, and endothelial cells to promote stasis of blood flow, referred to as vaso-occlusion. Vaso-occlusion promotes ischemia-reperfusion (I-R) injury (clockwise). (a) Hemoglobin (Hb) polymer bundles also promote hemolysis or lysis of erythrocytes (counterclockwise), which (c) releases cell-free Hb into the blood circulation. Oxygenated Hb (Fe2+) promotes endothelial dysfunction by depleting endothelial nitric oxide (NO) reserves to form nitrate (NO3−) and methemoglobin (Fe3+). Alternatively, Hb can also react with H2O2 through the Fenton reaction to form hydroxyl free radical (OH•) and methemoglobin (Fe3+). Also, NADPH oxidase, xanthine oxidase (XO), and uncoupled endothelial NO synthase (eNOS) generate oxygen free radicals to promote endothelial dysfunction. Methemoglobin (Fe3+) degrades to release cell-free heme (counterclockwise), which is a major erythrocyte damage-associated molecular pattern (DAMP). (d) Reactive oxygen species (ROS) generation, Toll-like receptor 4 (TLR4) activation, neutrophil extracellular trap (NET) generation, release of tissue or cell-derived DAMPs, DNA, and other unknown factors (?) triggered by cell-free heme or I-R injury can contribute to sterile inflammation by activating the inflammasome pathway in vascular and inflammatory cells to release IL-1β. Finally, sterile inflammation further promotes vaso-occlusion through a feedback loop by promoting adhesiveness of neutrophils, platelets, and endothelial cells.
